Pathway figure: Genetic and pharmacological activation of Wnt/Beta-catenin promotes neurogenesis in the hippocampus of AD models
Paper: Role of Wnt Signaling in Adult Hippocampal Neurogenesis in Health and Disease. Sebastian B. Arredondo, et al. Front Cell Dev Biol. 2020;8:860. PMC7525004, F3
Candidate Homo sapiens genes, from OCR of the figure and alias matching: WNT3, WNT3A, LRP6, LRP5, APC, CTNNB1, AN, GSK3B, CCND1, NEUROD1

Caption: Genetic and pharmacological activation of Wnt/β-catenin promotes neurogenesis in the hippocampus of AD models. Schematic representation of the Wnt/β-catenin signaling pathway. Wnt ligand binds to FZD and LRP5/6, which trigger the recruitment of a multiprotein complex composed also of Axin, APC, CK1 and GSK-3β. This prevents the phosphorylation and degradation of β-catenin that translocates into the nucleus where it binds to members of the TCF/LEF families of transcription factors, to modulate the transcription of target genes. The Wnt/β-catenin signaling components that are target of genetic activation (Wnt3 and Wnt3a) and drugs able to stimulate neurogenesis in the hippocampus of animal models of AD are indicated. Red lines indicate inhibition; green lines indicate activation. Dotted red line indicates GSK-3β inactivation through the PI3K/Akt pathway; dotted green line indicates that the precise mechanism of activation of the Wnt/ β-catenin signaling remains elusive. Some of the drugs (see text for details) have shown to induce the expression of target genes involved in Wnt-mediated induction of proliferation (Cyclin D1) and differentiation (Ngn2 and NeuroD1) in adult hippocampal neurogenesis. VPA, valproic acid; Se-Met, Selenomethionine; ETH, Ethosuximide; XAN, Xanthoceraside.
